# hsa-miR-6888-5p

Organism: Homo sapiens
Source: miRTarBase
Content: experimentally tested microRNA to target interactions; genes are those of the organism named

Weak evidence from HITS-CLIP, PMID 19536157 (2):
ERO1A, MYH15

Weak evidence from HITS-CLIP, PMID 21572407 (1):
TTYH3

Weak evidence from HITS-CLIP, PMID 23313552 (18):
KIAA1328, RNF24, TERF2, ZNF417, SCNM1, CGAS, AGXT2, ZSWIM7, IHO1, ALG14, LPP, MAPKAPK5, DNAJC28, DTWD2, ENPP1, PDE4D, RNF115, LRTOMT

Weak evidence from HITS-CLIP, PMID 23706177 (9):
- PHACTR4 (phosphatase and actin regulator 4)
- DTX3L (deltex E3 ubiquitin ligase 3L)
- SAR1A (secretion associated Ras related GTPase 1A)
- BRI3BP (BRI3 binding protein)
- SLC38A7 (solute carrier family 38 member 7)
- EIF4A3 (eukaryotic translation initiation factor 4A3)
- ARL8B (ARF like GTPase 8B)
- SLC19A3 (solute carrier family 19 member 3)
- ZNF738 (zinc finger protein 738)

Weak evidence from HITS-CLIP, PMID 23824327 (6):
RBMS2, SMIM17, CHCHD5, CHRM3, SVEP1, PDZD4

Weak evidence from HITS-CLIP, PMID 27418678 (2):
- PLSCR1 (phospholipid scramblase 1)
- PTGES (prostaglandin E synthase)

Weak evidence from PAR-CLIP, PMID 20371350 (6):
- CDC50B (cell division cycle 50 P4-ATPase accessory subunit B)
- EMILIN2 (elastin microfibril interfacer 2)
- HES6 (hes family bHLH transcription factor 6)
- MIEF1 (mitochondrial elongation factor 1)
- NCAPH (non-SMC condensin I complex subunit H)
- SULT1B1 (sulfotransferase family 1B member 1)

Weak evidence from PAR-CLIP, PMID 21572407 (14):
CSNK2A1, ENPP4, GPRASP3, HASPIN, KLHL24, MCF2L2, PMPCA, POLDIP3, PPP1R3B, SNAP47, SPATA18, TRIM37, XIAP, ZNF611

Weak evidence from PAR-CLIP, PMID 22012620 (4):
ISY1-RAB43, SLC8A1, RPS9, GJA1

Weak evidence from PAR-CLIP, PMID 22100165 (4):
- CPPED1 (calcineurin like phosphoesterase domain containing 1)
- HDX (highly divergent homeobox)
- PGRMC2 (progesterone receptor membrane component 2)
- SH3TC2 (SH3 domain and tetratricopeptide repeats 2)

Weak evidence from PAR-CLIP, PMID 23446348 (20):
- ADAMTS4 (ADAM metallopeptidase with thrombospondin type 1 motif 4)
- C1orf210 (chromosome 1 open reading frame 210)
- CENPQ (centromere protein Q)
- DNA2 (DNA replication helicase/nuclease 2)
- DYNLL2 (dynein light chain LC8-type 2)
- FAM168A (family with sequence similarity 168 member A)
- LNPEP (leucyl and cystinyl aminopeptidase)
- MCM8 (minichromosome maintenance 8 homologous recombination repair factor)
- MRM3 (mitochondrial rRNA methyltransferase 3)
- MRRF (mitochondrial ribosome recycling factor)
- NPM1 (nucleophosmin 1)
- RAMAC (RNA guanine-7 methyltransferase activating subunit)
- SNRPB (small nuclear ribonucleoprotein polypeptides B and B1)
- SOD2 (superoxide dismutase 2)
- TLCD5 (TLC domain containing 5)
- TOGARAM2 (TOG array regulator of axonemal microtubules 2)
- TSLIG1 (tRNA splicing ligase complex subunit 1)
- TXNIP (thioredoxin interacting protein)
- TYW5 (tRNA-yW synthesizing protein 5)
- ZFP36 (ZFP36 zinc finger CCCH-type)

Weak evidence from PAR-CLIP, PMID 23592263 (24):
AMER1, ARL14EP, B4GALT5, BASP1, CEP97, EEF1A1, HSD11B1L, IAH1, MAPK1, NFIC, NUP153, PLEKHM3, POFUT2, PSMD11, RAD21, RRM2, SNRNP27, TMEM214, TRAM2, TTLL9, U2AF2, UBN2, WAC, ZNF460

Weak evidence from PAR-CLIP, PMID 24398324 (2):
CAND1, MBD4

Weak evidence from PAR-CLIP, PMID 26701625 (13):
ADGRL1 ATAD3C C1orf115 CDK16 ELF3 FOSL1 MDFI MLF2 NOS1AP RPS6KA4 SMARCD2 SOCS7 TK1

Weak evidence from PAR-CLIP, PMID 27292025 (30):
- CNBP (CCHC-type zinc finger nucleic acid binding protein)
- DR1 (down-regulator of transcription 1)
- FUT1 (fucosyltransferase 1 (H blood group))
- GAPVD1 (GTPase activating protein and VPS9 domains 1)
- GINM1 (glycosylated integral membrane protein 1)
- HEXA (hexosaminidase subunit alpha)
- IMP4 (IMP U3 small nucleolar ribonucleoprotein 4)
- MDM2 (MDM2 proto-oncogene)
- MELK (maternal embryonic leucine zipper kinase)
- NANOG (Nanog homeobox)
- PDE7A (phosphodiesterase 7A)
- PLEKHG2 (pleckstrin homology and RhoGEF domain containing G2)
- PRIM1 (DNA primase subunit 1)
- RHOF (ras homolog family member F, filopodia associated)
- RRP15 (ribosomal RNA processing 15 homolog)
- S1PR2 (sphingosine-1-phosphate receptor 2)
- SSBP2 (single stranded DNA binding protein 2)
- TCF23 (transcription factor 23)
- TMEM41B (transmembrane protein 41B)
- TNFRSF13C (TNF receptor superfamily member 13C)
- TNFSF15 (TNF superfamily member 15)
- TTC22 (tetratricopeptide repeat domain 22)
- TYRO3 (TYRO3 protein tyrosine kinase)
- VCAM1 (vascular cell adhesion molecule 1)
- YES1 (YES proto-oncogene 1, Src family tyrosine kinase)
- ZNF107 (zinc finger protein 107)
- ZNF324B (zinc finger protein 324B)
- ZNF780B (zinc finger protein 780B)
- ZNF878 (zinc finger protein 878)
- ZSCAN22 (zinc finger and SCAN domain containing 22)
